CCR6
Organism: Homo sapiens
Identifier: P51684
Protein name: C-C chemokine receptor type 6

Regulation collected from pathway and interaction resources:
CCL20 (C-C motif chemokine 20) activates CCR6 [CellCall, CellChatDB, CellPhoneDB, CellTalkDB, DIP, DLRP, Fantom5, Guide2Pharma, HINT, HPMR, HPRD, ICELLNET, InnateDB, KEGG, Kirouac2010, Ramilowski2015, SIGNOR, STRING, Wang, connectomeDB2020, iTALK, scConnect; PMID 12081481, 12964882, 9169459, 9223454, 9294137, 24218476, 10488147, 10498628, 32541785, 22633458, 10699158, 11035086]
DEFB4B (Defensin beta 4A) activates CCR6 [CellTalkDB, Fantom5, Guide2Pharma, HINT, HPRD, ICELLNET, InnateDB, Ramilowski2015, STRING, connectomeDB2020, iTALK, scConnect; PMID 10521347, 20068036, 26198319, 11714836, 20483750, 25122636, 25585877]
DEFB1 (Beta-defensin 1) acts on CCR6 [CellTalkDB, Fantom5, HPRD, ICELLNET, Ramilowski2015, STRING, connectomeDB2020, iTALK; PMID 12149255, 20068036, 10521347, 25122636, 25585877]
DEFB103A (Beta-defensin 103) acts on CCR6 [CellTalkDB, Fantom5, HPRD, ICELLNET, Ramilowski2015, connectomeDB2020, iTALK; PMID 23390582, 11714836, 20483750]
TNFSF10 (Tumor necrosis factor ligand superfamily member 10) acts on CCR6 [Cellinker; PMID 16230375]
Signalling regulators without a cited paper, each activates CCR6: CCL1, CCL11, CCL13, CCL14, CCL15, CCL16, CCL17, CCL18, CCL19, CCL2, CCL21, CCL22, CCL23, CCL24, CCL25, CCL26, CCL27, CCL28, CCL3, CCL3L1, CCL4, CCL4L1, CCL5, CCL7, CCL8, CX3CL1, CXCL1, CXCL10, CXCL11, CXCL12, CXCL13, CXCL14, CXCL16, CXCL2, CXCL3, CXCL5, CXCL6, CXCL8, CXCL9, GRK1, GRK2, GRK3, GRK4, GRK5, GRK6, GRK7, IFNG, PF4, PF4V1, PPBP, XCL1, XCL2 [Wang]
FOXP3 (Forkhead box protein P3) regulates transcription of CCR6 [HTRIdb; PMID 20554955]
NR3C2 (Mineralocorticoid receptor) induces transcription of CCR6 [TRRUST, DoRothEA confidence D; PMID 11751947]
hsa-miR-150 targets the mRNA of CCR6 [miRTarBase; PMID 24385540]
hsa-miR-150-3p targets the mRNA of CCR6 [miRTarBase; PMID 27935859]
hsa-miR-518a targets the mRNA of CCR6 [miRTarBase; PMID 24559209]
hsa-miR-518a-5p targets the mRNA of CCR6 [miRTarBase; PMID 32600091]

Intercellular roles and location: cell surface, extracellular, intracellular, plasma membrane, plasma membrane transmembrane, receptor, transmembrane
SIGNOR pathways: Chemokines PDAC